Candidate Homo sapiens genes, from OCR of the figure and alias matching: IFNG, KYNU, KMO

Caption: The kynurenine pathway of tryptophan metabolism
Paper: Circulating markers of cellular immune activation in pre-diagnostic human serum in relation to lung cancer risk in the Lung Cancer Cohort Consortium (LC3). Joyce Yongxu Huang, et al. Int J Cancer. ;146(9):2394-2405. PMC6960354, F1
Pathway figure: Kynurenine pathway of tryptophan metabolism
